Organism: Yersinia pestis bv. Antiqua (strain Nepal516)

Member: 7-cyano-7-deazaguanine synthase, gene queC (YPN_0940), UniProt Q1CL58, EC 6.3.4.20
  7-carboxy-7-carbaguanine + NH4(+) + 2 ATP => 7-cyano-7-carbaguanine + 2 AMP + 2 diphosphate + 2 H(+) [RHEA:27982]
  7-carboxy-7-carbaguanine + ATP + H(+) => 7-carboxyadenylyl-7-carbaguanine + diphosphate [RHEA:85175]
  7-carboxyadenylyl-7-carbaguanine + NH4(+) => 7-amido-7-carbaguanine + AMP + 2 H(+) [RHEA:85179]
  7-amido-7-carbaguanine + ATP => 7-iminomethyladenylyl-7-carbaguanine + diphosphate [RHEA:85183]
  7-iminomethyladenylyl-7-carbaguanine => 7-cyano-7-carbaguanine + AMP + H(+) [RHEA:85187]
  Cofactors: Zn(2+)
  Function: Catalyzes the ATP-dependent conversion of 7-carboxy-7-deazaguanine (CDG) to 7-cyano-7-deazaguanine (preQ(0)).
  Evidence for the pathway: by sequence model

Pathway: 7-cyano-7-deazaguanine biosynthesis (purine metabolism) in Yersinia pestis bv. Antiqua (strain Nepal516).
